Organisms with evidence: Homo sapiens, Methylocella silvestris
Source: MetaCyc

Reactions in order:
1. trimethylamine + oxygen + NADPH => trimethylamine N-oxide + H2O + NADP+ (EC 1.14.13.148)
   enzyme: trimethylamine monooxygenase, gene not recorded; cofactors: FAD, NADP+
   enzyme: trimethylamine monooxygenase [Homo sapiens], encoded by FMO3 (P31513)
   enzyme: trimethylamine monooxygenase [Methylocella silvestris], encoded by tmm

Genes (2): FMO3, tmm

The pathway described above is: trimethylamine N-oxide biosynthesis

Identifier: PWY-8292
Synonyms: TMAO biosynthesis
Pathway class: Amide, Amidine, Amine, and Polyamine Biosynthesis
Expected taxonomic range: Archaea; Eukaryota; Bacteria
